Pathway figure: Schematic diagram of HP-based regulation in breast cancer glycolytic signaling pathway
Paper: Human haptoglobin contributes to breast cancer oncogenesis through glycolytic activity modulation. Jiawei Chen, et al. Am J Cancer Res. 2020;10(9):2865-2877. PMC7539774, F6
Text mining of the figure suggests these Homo sapiens genes: HK1, GPI, PFKP, PKM, PDK1, LDHA
Text mining of the figure suggests these Mus musculus genes: Hk1, Pfkp, Pkm, Pdk1, Ldha

Caption: A schematic diagram of HP-based regulation in breast cancer glycolytic signaling pathway. In breast cancer cells, circulating HP increased with enhanced glycolytic activity and upregulation of key enzymes GLUT1, HK1, GPI and PFKP. This metabolic reprogramming forces cells to generate energy through glycolysis rather than TCA cycle which in turns favors tumor growth.
